MNXR207218: reaction in the MetaNetX namespace

Reaction: L-citrulline [side 1] + L-homoserine [side 2] = L-citrulline [side 2] + L-homoserine [side 1]
Mass and charge balanced. Transport between compartments.
Compounds:
- L-citrulline (MNXM1582139; vmhM:citr_L), C6H13N3O3, charge 0, SMILES NC(=O)NCCC[C@H]([NH3+])C(=O)[O-]
- L-homoserine (MNXM353; chebi:57476), C4H9NO3, charge 0, SMILES [NH3+][C@@H](CCO)C(=O)[O-]

The same reaction in each source database:
- VMH r2070: L-homoserine [cytosol] + L-citrulline [extracellular] => L-citrulline [cytosol] + L-homoserine [extracellular]
